TMEM129: pathway-derived functional interactions
Reactome functional interaction network. Organism: Homo sapiens.

- TMEM129 acts on and is acted on by [catalysis, same complex, shared input] RPS27A, UBA52, UBB, UBC, UBE2J2.
- TMEM129 is functionally linked, without direction, to [same complex, same reaction] HLA-B.
- TMEM129 is functionally linked, without direction, to [same complex, shared input] HLA-A.
- TMEM129 is functionally linked, without direction, to [same complex] DERL1, SELENOS, VCP.